Target: ATXN1L
Organism: Homo sapiens
Identifier: P0C7T5
Protein name: Ataxin-1-like

Regulation collected from pathway and interaction resources:
Small molecules without a cited paper, each acts on ATXN1L: 11707110, 42611257, 44462760 [CancerDrugsDB]
Binding partners, no direction known: ATXN1 [HINT, Lit-BM-17; PMID 16121196, 16713569]; NCOR2 [HINT, Lit-BM-17; PMID 16121196, 21475249]; RBPJ [IntAct, Lit-BM-17; PMID 21475249]; USP54 [HuRI, Lit-BM-17; PMID 16713569]

Intercellular roles and location: intracellular